MNXR137245: Acyl-coenzyme A oxidase

Reaction: trans-delta2-butaenoyl-CoA + H2O = 3-hydroxybutanoyl-CoA
Not balanced or not checked.
Compounds:
- trans-delta2-butaenoyl-CoA (MNXM13136; seedM:cpd16848)
- H2O (WATER; mnx:WATER), H2O, charge 0, SMILES [H]O[H]
- 3-hydroxybutanoyl-CoA (MNXM1364141; chebi:78611), C25H38N7O18P3S, charge -4, SMILES CC(O)CC(=O)SCCNC(=O)CCNC(=O)[C@H](O)C(C)(C)COP(=O)([O-])OP(=O)([O-])OC[C@H]1O[C@@H](N2C=NC3=C2N=CN=C3N)[C@H](O)[C@@H]1OP(=O)([O-])[O-]

The same reaction in each source database:
- ModelSEED rxn12964 (Acyl-coenzyme A oxidase; FOX1_8): H2O + trans-delta2-butaenoyl-CoA = 2 H+ + 3-Hydroxybutanoyl-CoA
